Zdhhc8 (MGI:MGI:1338012)
Organism: Mus musculus
Type: Gene Ontology causal activity model

Annotated activities:
- Zdhhc8 acts causally upstream of or within locomotory behavior [mutant phenotype: PMID 15184899]
- Zdhhc8 acts causally upstream of or within protein palmitoylation [sequence orthology: GO_REF:0000008]
- Zdhhc8 has palmitoyltransferase activity [sequence orthology: GO_REF:0000008]
- Zdhhc8 has protein binding; input Uqcrc1 [physical interaction: PMID 18775783]
Other statements:
- Zdhhc8 (located in mitochondrion (part of brain)) [direct assay: PMID 18775783]
- Zdhhc8 (located in perinuclear region of cytoplasm) [sequence orthology: PMID 15184899]